# MdcY regulon

Organism: Bradyrhizobium japonicum USDA 110
Source: RegPrecise 3
Regulator type: Transcription factor
Size: 11 genes in 3 operons
Method: comparative genomics reconstruction; positions are relative to the first gene's start codon

Regulated operons:
Operon mdcA
  Sites: GCGTATACAC at -82 (score 4); TTAGATACAA at -42 (score 3.6)
  mdcA (bll1276): Malonate decarboxylase alpha subunit
Operon mdcL-mdcM-mdcY
  Sites: TTGTATCTAA at -161 (score 3.6); GTGTATACGC at -121 (score 4)
  mdcL (blr1277): Malonate transporter, MadL subunit
  mdcM (blr1278): Malonate transporter, MadM subunit
  mdcY (blr1279): Transcriptional regulator of malonate metabolism, GntR family
Operon mdcC-mdcD-mdcE-mdcG-mdcB-mdcF-bll0263
  Site: TTGTACGCAC at -46 (score 3.6)
  mdcC (bll0269): Malonate decarboxylase delta subunit
  mdcD (bll0268): Malonate decarboxylase beta subunit
  mdcE (bll0267): Malonate decarboxylase gamma subunit
  mdcG (bll0266): Phosphoribosyl-dephospho-CoA transferase (EC 2.7.7.-)
  mdcB (bll0265): Triphosphoribosyl-dephospho-CoA synthetase (EC 2.7.8.25)
  mdcF (bll0264): malonate transporter
  bll0263: Malonyl CoA acyl carrier protein transacylase (EC 2.3.1.39)

Biological process: Malonate metabolism
Regulator family: GntR/Others
Regulator locus tag: blr1279
Regulog: MdcY - Rhizobiales
